MNXR155021: reaction in the MetaNetX namespace

Reaction: aminoacetone (MNXM1106) + O2 (MNXM735438) = methylglyoxal (MNXM310) + NH4(+) (MNXM729302) + H2O2 (MNXM732620)
Not balanced or not checked.
Compounds:
- aminoacetone (MNXM1106; chebi:58320), C3H8NO, charge 1, SMILES CC(=O)C[NH3+]
- O2 (MNXM735438; chebi:15379), O2, charge 0, SMILES O=O
- methylglyoxal (MNXM310; chebi:17158), C3H4O2, charge 0, SMILES CC(=O)C=O
- NH4(+) (MNXM729302; chebi:28938), H4N, charge 1, SMILES [H][N+]([H])([H])[H]
- H2O2 (MNXM732620; chebi:16240), H2O2, charge 0, SMILES [H]OO[H]

The same reaction in each source database:
- BiGG CAOPT: Hydrogen peroxide + Methylglyoxal + Ammonia = Aminoacetone + O2 O2
